An enzyme

Reaction:
  (1) diacylphosphatidylethanolamine + alpha-D-Kdo-(2->4)-alpha-D-Kdo-(2->6)-lipid A = diacylglycerol + 7-O-[2-aminoethoxy(hydroxy)phosphoryl]-alpha-D-Kdo-(2->4)-alpha-D-Kdo-(2->6)-lipid A
  (2) diacylphosphatidylethanolamine + alpha-D-Kdo-(2->4)-alpha-D-Kdo-(2->6)-lipid IVA = diacylglycerol + 7-O-[2-aminoethoxy(hydroxy)phosphoryl]-alpha-D-Kdo-(2->4)-alpha-D-Kdo-(2->6)-lipid IVA

Reactions in KEGG:
  Phosphatidylethanolamine + KDO2-lipid A <=> 1,2-Diacyl-sn-glycerol + PEtN-KDO2-lipid A (R11204)
  Phosphatidylethanolamine + KDO2-lipid IVA <=> 1,2-Diacyl-sn-glycerol + PEtN-KDO2-lipid IV(A) (R11205)

Substrates:
  diacylphosphatidylethanolamine; alpha-D-Kdo-(2->4)-alpha-D-Kdo-(2->6)-lipid A; alpha-D-Kdo-(2->4)-alpha-D-Kdo-(2->6)-lipid IVA

Products:
  diacyglycerol; 7-O-[2-aminoethoxy(hydroxy)phosphoryl]-alpha-D-Kdo-(2->4)-alpha-D-Kdo-(2->6)-lipid A; 7-O-[2-aminoethoxy(hydroxy)phosphoryl]-alpha-D-Kdo-(2->4)-alpha-D-Kdo-(2->6)-lipid IVA

Pathways:
  Lipopolysaccharide biosynthesis (map00540)

Name of this enzyme: Kdo2-lipid A phosphoethanolamine 7''-transferase
EC 2.7.8.42
Class: Transferases > Transferring phosphorus-containing groups > Transferases for other substituted phosphate groups
Systematic name: diacylphosphatidylethanolamine:alpha-D-Kdo-(2->4)-alpha-D-Kdo-(2->6)-lipid-A 7''-phosphoethanolaminetransferase
Also called: eptB (gene name)

Comment:
  The enzyme has been characterized from the bacterium Escherichia coli. It is activated by Ca2+ ions and is silenced by the sRNA MgrR.

Orthologs:
  KDO II ethanolaminephosphotransferase (eptB, K12975): E. coli eptB

History:
  EC 2.7.8.42 created 2015

References:
  Kanipes MI et al. Ca2+-induced phosphoethanolamine transfer to the outer 3-deoxy-D-manno-octulosonic acid moiety of Escherichia coli lipopolysaccharide. A novel membrane enzyme dependent upon phosphatidylethanolamine. J Biol Chem 276:1156-63 (2001) PMID:11042192
  Reynolds CM et al. A phosphoethanolamine transferase specific for the outer 3-deoxy-D-manno-octulosonic acid residue of Escherichia coli lipopolysaccharide. Identification of the eptB gene and Ca2+ hypersensitivity of an eptB deletion mutant. J Biol Chem 280:21202-11 (2005) PMID:15795227
  Moon K et al. Complex transcriptional and post-transcriptional regulation of an enzyme for lipopolysaccharide modification. Mol Microbiol 89:52-64 (2013) PMID:23659637
